LINC01203 (Homo sapiens): relations recorded in Comparative Toxicogenomics Database

LINC01203 is affected by bisphenol A [PMID 31601247].